Drug: Propylene glycol diacetate
KEGG drug D05635

## Properties
  Formula: C7H12O4
  Exact mass: 160.0736
  Mol weight: 160.17

## Efficacy
  Pharmaceutic aid (solvent)

## Cross-references
  CAS: 623-84-7
  PubChem: 47207297
  ChEBI: 173692
  LigandBox: D05635
  J-GLOBAL: J50.791A
